Pathway figure: BMP signaling in bone
Paper: TGF-β and BMP signaling in osteoblast, skeletal development, and bone formation, homeostasis and disease. Mengrui Wu, et al. Bone Res. 2016;4:16009. PMC4985055, Figure 2
Candidate Homo sapiens genes, from OCR of the figure and alias matching: GREM1, TAB1, SMAD5, SMAD1, SMAD7, SMAD6, SMURF1, SMAD4, RUNX2

Caption: BMP signaling in bone. BMP activity is antagonized by cognate binding proteins, including Noggin, Grem1, Chordin, CHL, and Fellistatin. BMPs bind to homomeric type II receptors, which transphosphorylases homomeric type I receptor to induce Smad-dependent and non-Smad-dependent signaling. In the Smad-dependent signaling, phosphorylated R-Smad (Smad1, 5, or 8) complexes with Smad4 and co-translocates into the nuclei, where they recruit co-factors and Runx2 to regulate osteogenic gene expression, for example, Runx2, Dlx5, and Osx. In the non-Smad-dependent pathway, phosphorylated TAK1 recruit TAB1 to initiate the MKK-p38 MAPK or MKK–ERK1/2 signaling cascade. MAPK phosphorylates Runx2, Dlx5, and Osx to promote their transcriptional activity. MAPK also phosphorylates Runx2 to promote the formation of Smad–Runx2 complex. I-Smad (Smad6 or 7) negatively regulates Smad signaling by preventing R-Smad phosphorylation, targeting R-Smad or type I receptor for ubiquitin–proteasome degradation with Smurf1 and inhibiting R-smad/co-Smad complex nuclei translocation. Arkadia positively regulates Smad signaling by targeting I-Smads for ubiquitin–proteasome degradation. Ubc9/SUMO complex negatively regulates Smad signaling by targeting Smad4 for ubiquitin–proteasome degradation. BMP–Smad signaling promotes almost every step during osteoblast differentiation and maturation. BMP, bone morphogenetic protein.
